Clp1p plays general role in poly(A)-coupled termination of RNAPII transcription
Organism: Saccharomyces cerevisiae S288C
Type: Gene Ontology causal activity model

Activities:
1. RNA binding, enabled by CLP1 [direct assay: PMID 11344258]

Gene products: CLP1